Organism: Escherichia coli O7:K1 (strain IAI39 / ExPEC)

Sub-pathway: lipid IV(A) from (3R)-3-hydroxytetradecanoyl-[acyl-carrier-protein] and UDP-N-acetyl-alpha-D-glucosamine
Step 1 of 6: Acyl-[acyl-carrier-protein]--UDP-N-acetylglucosamine O-acyltransferase, gene lpxA (ECIAI39_0184), UniProt B7NIE3, EC 2.3.1.129
  a (3R)-hydroxyacyl-[ACP] + UDP-N-acetyl-alpha-D-glucosamine = a UDP-3-O-[(3R)-3-hydroxyacyl]-N-acetyl-alpha-D-glucosamine + holo-[ACP] [RHEA:67812]
  Location: Cytoplasm
  Function: Involved in the biosynthesis of lipid A, a phosphorylated glycolipid that anchors the lipopolysaccharide to the outer membrane of the cell.
  Evidence for the pathway: by sequence model
Step 2 of 6: UDP-3-O-acyl-N-acetylglucosamine deacetylase, gene lpxC (ECIAI39_0099), UniProt B7NHK2, EC 3.5.1.108
  a UDP-3-O-[(3R)-3-hydroxyacyl]-N-acetyl-alpha-D-glucosamine + H2O = a UDP-3-O-[(3R)-3-hydroxyacyl]-alpha-D-glucosamine + acetate [RHEA:67816]
  Cofactors: Zn(2+)
  Function: Catalyzes the hydrolysis of UDP-3-O-myristoyl-N-acetylglucosamine to form UDP-3-O-myristoylglucosamine and acetate, the committed step in lipid A biosynthesis.
  Evidence for the pathway: by sequence model
Step 4 of 6: UDP-2,3-diacylglucosamine hydrolase, gene lpxH (ECIAI39_0487), UniProt B7NL16, EC 3.6.1.54
  UDP-2-N,3-O-bis[(3R)-3-hydroxytetradecanoyl]-alpha-D-glucosamine + H2O = 2-N,3-O-bis[(3R)-3-hydroxytetradecanoyl]-alpha-D-glucosaminyl 1-phosphate + UMP + 2 H(+) [RHEA:25213]
  Cofactors: Mn(2+)
  Location: Cell inner membrane; Peripheral membrane protein; Cytoplasmic side
  Function: Hydrolyzes the pyrophosphate bond of UDP-2,3-diacylglucosamine to yield 2,3-diacylglucosamine 1-phosphate (lipid X) and UMP by catalyzing the attack of water at the alpha-P atom. Involved in the biosynthesis of lipid A, a phosphorylated glycolipid that anchors the lipopolysaccharide to the outer membrane of the cell.
  Evidence for the pathway: by sequence model
Step 5 of 6: Lipid-A-disaccharide synthase, gene lpxB (ECIAI39_0185), UniProt B7NIE4, EC 2.4.1.182
  2-N,3-O-bis[(3R)-3-hydroxytetradecanoyl]-alpha-D-glucosaminyl 1-phosphate + UDP-2-N,3-O-bis[(3R)-3-hydroxytetradecanoyl]-alpha-D-glucosamine = lipid A disaccharide (E. coli) + UDP + H(+) [RHEA:22668]
  a lipid X + a UDP-2-N,3-O-bis[(3R)-3-hydroxyacyl]-alpha-D-glucosamine = a lipid A disaccharide + UDP + H(+) [RHEA:67828]
  Function: Condensation of UDP-2,3-diacylglucosamine and 2,3-diacylglucosamine-1-phosphate to form lipid A disaccharide, a precursor of lipid A, a phosphorylated glycolipid that anchors the lipopolysaccharide to the outer membrane of the cell.
  Evidence for the pathway: by sequence model
Step 6 of 6: Tetraacyldisaccharide 4'-kinase, gene lpxK (ECIAI39_2232), UniProt B7NM59, EC 2.7.1.130
  a lipid A disaccharide + ATP = a lipid IVA + ADP + H(+) [RHEA:67840]
  Function: Transfers the gamma-phosphate of ATP to the 4'-position of a tetraacyldisaccharide 1-phosphate intermediate (termed DS-1-P) to form tetraacyldisaccharide 1,4'-bis-phosphate (lipid IVA).
  Evidence for the pathway: by sequence model

Pathway: lipid IV(A) biosynthesis (glycolipid biosynthesis) in Escherichia coli O7:K1 (strain IAI39 / ExPEC).
